MIR105-1: innate immunity interactions
Curated in InnateDB. Organism: Homo sapiens.

TLR2 interacts with MIR105-1 (transcriptional regulation; MIR105-1 rna, TLR2 rna). enzymatic study, epithelial cell, gingiva, PMID 19509287